Regulog: PdxR - Rhizobiales
Species: Rhizobiales
Database: RegPrecise 3
Biological process: Pyridoxine/pyridoxal homeostasis
Regulator family: GntR/MocR
Regulator type: Transcription factor
Genomes: Rhodopseudomonas palustris CGA009 (4 genes); Mesorhizobium sp. BNC1 (1 genes)
Most common sites: AAATGGTCTG-(13)-TAATGGAGGG-(6)-CAGGCCACCG, AATTGGTTGG-(13)-AAGTGGAAGG-(6)-CAGACCACGC, ACATGCCTTG-(13)-CAATGGCCTG-(6)-CCTGCCAATT

Regulated gene orthologs, most conserved first:
- PF03594 (Putative pyridoxine transport protein): 1 of 2 genomes (RPA2798)
- pdxK (Pyridoxal kinase (EC 2.7.1.35)): 1 of 2 genomes (RPA2799)
- glyA (Serine hydroxymethyltransferase (EC 2.1.2.1)): 1 of 2 genomes (RPA2796)
- PF01168 (PLP-binding protein involved in PLP homeostasis): 1 of 2 genomes (RPA2795)
- PdxR (Transcriptional regulator for pyridoxine/pyridoxal homeostasis, GntR/MocR family): 1 of 2 genomes (Meso_4362)
